KLRC4: pathway-derived functional interactions
Reactome functional interaction network. Organism: Homo sapiens.

- KLRC4 acts on [activation] PTPN11.
- KLRC4 is functionally linked, without direction, to [same complex, shared input] B2M, HLA-A.
- KLRC4 is functionally linked, without direction, to [same complex] KLRC1, KLRC3, KLRD1, NKG2C.